WP4142 (SBML model, repository egonw/lipidmaps-wp-curation)
Converted automatically from a diagram. The converter did not recognize some arrows, so a reaction below may stand for an inhibition or another kind of link.

Publication: PMID 17558466

The metabolism of SphingoLipids (SLs) in the ER and Golgi apparatus. Sphingolipids, or glycosyl-ceramides, are a class of lipids containing a backbone of sphingoid bases, a set of aliphatic amino alcohols that includes sphingosine. These compounds play important roles in signal transmission and cell recognition. New Pathway on Sphingolipids.
[-:-] Unknown gpml interaction type: mim-translocation [-:-] Unknown gpml interaction type: mim-translocation [LINE:id87fd0f1] Invalid interaction type. [LINE:id7583b73d] Invalid interaction type.

Compartments: comp_0 (size 1); default (size 1)

Species
- 3-ketosphinganine: symbol species_0; in default; initial 0
- GM2: symbol species_1; in default; initial 0; CHEBI:51013. ganglioside GM2
- SGMS1: symbol species_2; in default; initial 0; UniProt Q86VZ5 SGMS1. Sphingomyelin synthase 1
- Dihydroceramide desaturase: symbol species_3; in default; initial 0
- SATI: symbol species_4; in default; initial 0; EC 2.4.99.9. sialyltransferase SAT1
- GM1a: symbol species_5; in default; initial 0; CHEBI:18216. ganglioside GM1a
- Sphingosine: symbol species_6; in default; initial 0
- B4GALNT1: symbol species_7; in default; initial 0; Ensembl ENSG00000135454
- SATIV: symbol species_8; in default; initial 0; EC 2.4.99.10. sialyltransferase SAT4
- GA1: symbol species_9; in default; initial 0; CHEBI:27938. ganglioside GA1
- SPTLC1P2: symbol species_10; in default; initial 0; GeneID 100874498. serine palmitoyltransferase
- CERS3: symbol species_11; in default; initial 0; UniProt Q8IU89 CERS3. dihydroceramide synthase
- SATII: symbol species_12; in default; initial 0; EC 2.4.99.8. sialyltransferase SAT2
- Sphingosine-1-phosphate: symbol species_13; in default; initial 0
- SPHK2 [default]: symbol species_14; initial 0; Ensembl ENSG00000063176
- SPL1: symbol species_15; in default; initial 0; UniProt O95470 SGPL1. Sphingosine-1-phosphate lyase 1
- B3GALNT1: symbol species_16; in default; initial 0; Ensembl ENSG00000169255
- b608c: symbol species_17; in default; initial 0
- GT2: symbol species_18; in default; initial 0; CHEBI:61732. ganglioside GT2
- SPHK2 [default]: symbol species_19; initial 0; Ensembl ENSG00000063176
- Sulfatide: symbol species_20; in default; initial 0
- B3GALT2 [default]: symbol species_21; initial 0; UniProt O43825 B3GALT2. GalTII = galactosyltransferase
- GlcCer synthase: symbol species_22; in default; initial 0; UniProt Q16739 UGCG. glucosylceramide synthase (GCS)
- e5b96: symbol species_23; in default; initial 0
- GT1c: symbol species_24; in default; initial 0; CHEBI:87992. ganglioside GT1c
- GQ1c: symbol species_25; in default; initial 0; CHEBI:87994. ganglioside GQ1c
- DEGS1: symbol species_26; in default; initial 0
- Ceramide: symbol species_27; in default; initial 0; CHEBI:17761
- SGMS2: symbol species_28; in default; initial 0; UniProt Q8NHU3 SGMS2. Sphingomyelin synthase 2
- Sphinganine: symbol species_29; in default; initial 0; HMDB HMDB0000269
- GALNT1: symbol species_30; in default; initial 0; Ensembl ENSG00000141429
- sphingosine kinase [default]: symbol species_31; initial 0; EC 2.7.1.91
- SPTLC1P4: symbol species_32; in default; initial 0; GeneID 100874500. serine palmitoyltransferase
- SPHK1 [default]: symbol species_33; initial 0; Ensembl ENSG00000176170
- GalNacT: symbol species_34; in default; initial 0; EC 2.4.1.41. N-acetylgalactosaminetransferase
- GALNTL1: symbol species_35; in default; initial 0; UniProt Q8N428 GALNT16. GALNT16 Synonyms:GALNTL1 (uniprot)
- SPGG1 [default]: symbol species_36; initial 0; UniProt Q9BX95 SGPP1. sphingosine-1-phosphate phosphatase
- B3GALT2 [default]: symbol species_37; initial 0; UniProt O43825 B3GALT2. GalTII = galactosyltransferase
- GT1b: symbol species_38; in default; initial 0; CHEBI:28058. ganglioside GT1b
- sphingosine kinase [default]: symbol species_39; initial 0; EC 2.7.1.91
- ee97c: symbol species_40; in default; initial 0
- B3GALT2 [default]: symbol species_41; initial 0; UniProt O43825 B3GALT2. GalTII = galactosyltransferase
- c84c0: symbol species_42; in default; initial 0
- GD2: symbol species_43; in default; initial 0; CHEBI:28648. ganglioside GD2
- B3GALT2 [default]: symbol species_44; initial 0; UniProt O43825 B3GALT2. GalTII = galactosyltransferase
- serine: symbol species_45; in default; initial 0; CHEBI:17822
- galactosylceramide: symbol species_46; in default; initial 0; CHEBI:36498. Gala-serie (=GalCer) GSLs (glycosphingolipids)
- GalCer synthase: symbol species_47; in default; initial 0; UniProt Q16880 UGT8. UGT8 / CGT
- SATIII: symbol species_48; in default; initial 0; UniProt Q8NDV1 ST6GALNAC3. sialyltransferase SAT3
- B4GALT2 [default]: symbol species_49; initial 0; UniProt O60909 B4GALT2. GalTII = galactosyltransferase
- f6190: symbol species_50; in default; initial 0
- GM3: symbol species_51; in default; initial 0; CHEBI:15681. ganglioside GM3
- Sphinganine 1-phosphate: symbol species_52; in default; initial 0
- Palmitoyl CoA: symbol species_53; in default; initial 0
- galactosyl-ceramide: symbol species_54; in default; initial 0. Galactocerebroside
- GD1a: symbol species_55; in default; initial 0; CHEBI:18163. ganglioside GD1a
- SPTLC1P5: symbol species_56; in default; initial 0; GeneID 100874512. serine palmitoyltransferase
- CERK: symbol species_57; in default; initial 0; UniProt Q8TCT0 CERK. Ceramide Kinase
- DEGS2: symbol species_58; in default; initial 0
- d6c0f: symbol species_59; in default; initial 0
- B4GALT2 [default]: symbol species_60; initial 0; UniProt O60909 B4GALT2. GalTII = galactosyltransferase
- bf988: symbol species_61; in default; initial 0
- B4GALT1: symbol species_62; in default; initial 0; Ensembl ENSG00000086062
- f6a01: symbol species_63; in default; initial 0
- KDSR: symbol species_64; in default; initial 0; UniProt Q06136 KDSR. 3-ketodihydrosphingosine reductase
- ethanolamine phosphate: symbol species_65; in default; initial 0
- lactosylceramide: symbol species_66; in default; initial 0
- a5061: symbol species_67; in default; initial 0
- b99f5: symbol species_68; in default; initial 0
- GA2: symbol species_69; in default; initial 0; CHEBI:27731. ganglioside GA2
- GD1b: symbol species_70; in default; initial 0; CHEBI:28175. ganglioside GD1b
- SPTLC1P1: symbol species_71; in default; initial 0; GeneID 100874511. serine palmitoyltransferase
- SPTLC1P3: symbol species_72; in default; initial 0; GeneID 100874499. serine palmitoyltransferase
- GM1b: symbol species_73; in default; initial 0; CHEBI:62370. ganglioside GM1b
- GD3: symbol species_74; in default; initial 0; CHEBI:89636. Ganglioside GD3
- ca8e7: symbol species_75; in default; initial 0
- a3b50: symbol species_76; in default; initial 0
- SPGG2 [default]: symbol species_77; initial 0; UniProt Q8IWX5 SGPP2. sphingosine-1-phosphate phosphatase
- Dihydroceramide: symbol species_78; in default; initial 0; HMDB HMDB0006752
- B3GALT1: symbol species_79; in default; initial 0; Ensembl ENSG00000172318
- SPHK1 [default]: symbol species_80; initial 0; Ensembl ENSG00000176170
- GT3: symbol species_81; in default; initial 0; CHEBI:28541. ganglioside GT3
- ceramide-1-phosphate: symbol species_82; in default; initial 0. Cer-1-P
- neutral GSLs: symbol species_83; in default; initial 0; CHEBI:25513. neutral glycosphingolip = Any glycosphingolipid containing unsubstituted glycosyl moieties.
- hexadecanal: symbol species_84; in default; initial 0
- Sphingomyelin: symbol species_85; in default; initial 0
- B4GALT2 [default]: symbol species_86; initial 0; UniProt O60909 B4GALT2. GalTII = galactosyltransferase
- SPGG2 [default]: symbol species_87; initial 0; UniProt Q8IWX5 SGPP2. sphingosine-1-phosphate phosphatase
- B4GALT2 [default]: symbol species_88; initial 0; UniProt O60909 B4GALT2. GalTII = galactosyltransferase
- glucosylceramide: symbol species_89; in default; initial 0
- SPGG1 [default]: symbol species_90; initial 0; UniProt Q9BX95 SGPP1. sphingosine-1-phosphate phosphatase

Reactions
1. ab7ba (biochemical reaction): GD2 => GD1b
   catalyst: c84c0
2. id151e281 (biochemical reaction): glucosylceramide => lactosylceramide
   catalyst: ee97c
3. id99b33493 (biochemical reaction): Dihydroceramide => Ceramide
   catalyst: bf988
4. id763eee19 (biochemical reaction): Ceramide => Sphingosine
5. fe68a (biochemical reaction): GD3 => GD2
   catalyst: GalNacT
6. idb4b1834d (biochemical reaction): Sphinganine => Sphinganine 1-phosphate
   catalyst: a5061
7. id7583b73d: Ceramide <=> Ceramide
8. id2d62af4b (biochemical reaction): lactosylceramide => neutral GSLs
9. b2908 (biochemical reaction): GM2 => GM1a
   catalyst: f6190
10. idd6a02813 (biochemical reaction): Sphinganine 1-phosphate => hexadecanal + ethanolamine phosphate
   catalyst: SPL1
   rhea 18594
11. a1463 (biochemical reaction): GM1a => GD1a
   catalyst: SATIV
12. idb362b296 (biochemical reaction): Sphingosine => Sphingosine-1-phosphate
   catalyst: d6c0f
13. c8e78 (biochemical reaction): GD1b => GT1b
   catalyst: SATIV
14. id495977f9 (biochemical reaction): lactosylceramide => GM3
   catalyst: SATI
15. idfe6a398a (biochemical reaction): GA1 => GM1b
   catalyst: SATIV
16. id28ebcdd2 (biochemical reaction): GD3 => GT3
   catalyst: SATIII
17. d178a (biochemical reaction): GT2 => GT1c
   catalyst: f6a01
18. ide4433e58 (biochemical reaction): Ceramide => glucosylceramide
   catalyst: GlcCer synthase
19. e09dd (biochemical reaction): GT3 => GT2
   catalyst: GalNacT
20. id9fec841 (biochemical reaction): 3-ketosphinganine => Sphinganine
   catalyst: KDSR
21. idab9407b0 (biochemical reaction): Sphinganine => Dihydroceramide
   catalyst: CERS3
22. id25b1ec2f (biochemical reaction): Sphinganine 1-phosphate => Sphinganine
   catalyst: ca8e7
   rhea 27515
23. id7db6ace7 (biochemical reaction): galactosyl-ceramide => Sulfatide
24. id87fd0f1: galactosyl-ceramide <=> galactosyl-ceramide
25. idea071e50 (biochemical reaction): galactosyl-ceramide => galactosylceramide
26. id91fff485 (biochemical reaction): Sphingosine-1-phosphate => ethanolamine phosphate
   catalyst: SPL1
27. idbd638ee (biochemical reaction): GM3 => GD3
   catalyst: SATII
28. idce1de0ee (biochemical reaction): GA2 => GA1
   catalyst: b608c
29. idea6b51ca (biochemical reaction): Palmitoyl CoA + serine => 3-ketosphinganine
   catalyst: b99f5
30. idd99d437a (biochemical reaction): Sphingosine-1-phosphate => Sphingosine
   catalyst: e5b96
31. id829e207b (biochemical reaction): Ceramide => galactosyl-ceramide
   catalyst: GalCer synthase
32. b1478 (biochemical reaction): GM3 => GM2
   catalyst: GalNacT
33. id57a8dec (biochemical reaction): Ceramide => ceramide-1-phosphate
   catalyst: CERK
34. fc1fe (biochemical reaction): GT1c => GQ1c
   catalyst: SATIV
35. id66107209 (biochemical reaction): lactosylceramide => GA2
   catalyst: GalNacT
36. id156a58cf (biochemical reaction): Ceramide => Sphingomyelin
   catalyst: a3b50
   rhea 18766
37. id3c5ea101 (biochemical reaction): Sphingosine-1-phosphate => hexadecanal
   catalyst: SPL1